Category: Pyropoikilocytosis
Organism: Homo sapiens
Source: UniProt keyword, keyword

Members (2):
1. EPB41, SPTA1